RNF135
Organism: Homo sapiens
Identifier: Q8IUD6
Protein name: E3 ubiquitin-protein ligase RNF135

Regulation collected from pathway and interaction resources:
- BIRC6+RPS27A complex activates RNF135 [SIGNOR; PMID 34199813]
- BIRC6+UBA52 complex activates RNF135 [SIGNOR; PMID 34199813]
- BIRC6+UBB complex activates RNF135 [SIGNOR; PMID 34199813]
- BIRC6+UBC complex activates RNF135 [SIGNOR; PMID 34199813]
- RPS27A+UBE2A complex activates RNF135 [SIGNOR; PMID 34199813]
- RPS27A+UBE2B complex activates RNF135 [SIGNOR; PMID 34199813]
- RPS27A+UBE2C complex activates RNF135 [SIGNOR; PMID 34199813]
- RPS27A+UBE2D1 complex activates RNF135 [SIGNOR; PMID 34199813]
- RPS27A+UBE2D2 complex activates RNF135 [SIGNOR; PMID 34199813]
- RPS27A+UBE2D3 complex activates RNF135 [SIGNOR; PMID 34199813]
- RPS27A+UBE2D4 complex activates RNF135 [SIGNOR; PMID 34199813]
- RPS27A+UBE2E1 complex activates RNF135 [SIGNOR; PMID 34199813]
- RPS27A+UBE2E2 complex activates RNF135 [SIGNOR; PMID 34199813]
- RPS27A+UBE2E3 complex activates RNF135 [SIGNOR; PMID 34199813]
- RPS27A+UBE2G1 complex activates RNF135 [SIGNOR; PMID 34199813]
- RPS27A+UBE2G2 complex activates RNF135 [SIGNOR; PMID 34199813]
- RPS27A+UBE2H complex activates RNF135 [SIGNOR; PMID 34199813]
- RPS27A+UBE2I complex activates RNF135 [SIGNOR; PMID 34199813]
- RPS27A+UBE2J1 complex activates RNF135 [SIGNOR; PMID 34199813]
- RPS27A+UBE2J2 complex activates RNF135 [SIGNOR; PMID 34199813]
- RPS27A+UBE2K complex activates RNF135 [SIGNOR; PMID 34199813]
- RPS27A+UBE2L3 complex activates RNF135 [SIGNOR; PMID 34199813]
- RPS27A+UBE2L5 complex activates RNF135 [SIGNOR; PMID 34199813]
- RPS27A+UBE2L6 complex activates RNF135 [SIGNOR; PMID 34199813]
- RPS27A+UBE2M complex activates RNF135 [SIGNOR; PMID 34199813]
- RPS27A+UBE2N complex activates RNF135 [SIGNOR; PMID 34199813]
- RPS27A+UBE2NL complex activates RNF135 [SIGNOR; PMID 34199813]
- RPS27A+UBE2Q1 complex activates RNF135 [SIGNOR; PMID 34199813]
- RPS27A+UBE2Q2 complex activates RNF135 [SIGNOR; PMID 34199813]
- RPS27A+UBE2R2 complex activates RNF135 [SIGNOR; PMID 34199813]
- RPS27A+UBE2S complex activates RNF135 [SIGNOR; PMID 34199813]
- RPS27A+UBE2T complex activates RNF135 [SIGNOR; PMID 34199813]
- RPS27A+UBE2U complex activates RNF135 [SIGNOR; PMID 34199813]
- RPS27A+UBE2V1 complex activates RNF135 [SIGNOR; PMID 34199813]
- RPS27A+UBE2V2 complex activates RNF135 [SIGNOR; PMID 34199813]
- RPS27A+UBE2W complex activates RNF135 [SIGNOR; PMID 34199813]
- RPS27A+UBE2Z complex activates RNF135 [SIGNOR; PMID 34199813]
- UBA52+UBE2A complex activates RNF135 [SIGNOR; PMID 34199813]
- UBA52+UBE2B complex activates RNF135 [SIGNOR; PMID 34199813]
- UBA52+UBE2C complex activates RNF135 [SIGNOR; PMID 34199813]
- UBA52+UBE2D1 complex activates RNF135 [SIGNOR; PMID 34199813]
- UBA52+UBE2D2 complex activates RNF135 [SIGNOR; PMID 34199813]
- UBA52+UBE2D3 complex activates RNF135 [SIGNOR; PMID 34199813]
- UBA52+UBE2D4 complex activates RNF135 [SIGNOR; PMID 34199813]
- UBA52+UBE2E1 complex activates RNF135 [SIGNOR; PMID 34199813]
- UBA52+UBE2E2 complex activates RNF135 [SIGNOR; PMID 34199813]
- UBA52+UBE2E3 complex activates RNF135 [SIGNOR; PMID 34199813]
- UBA52+UBE2G1 complex activates RNF135 [SIGNOR; PMID 34199813]
- UBA52+UBE2G2 complex activates RNF135 [SIGNOR; PMID 34199813]
- UBA52+UBE2H complex activates RNF135 [SIGNOR; PMID 34199813]
- UBA52+UBE2I complex activates RNF135 [SIGNOR; PMID 34199813]
- UBA52+UBE2J1 complex activates RNF135 [SIGNOR; PMID 34199813]
- UBA52+UBE2J2 complex activates RNF135 [SIGNOR; PMID 34199813]
- UBA52+UBE2K complex activates RNF135 [SIGNOR; PMID 34199813]
- UBA52+UBE2L3 complex activates RNF135 [SIGNOR; PMID 34199813]
- UBA52+UBE2L5 complex activates RNF135 [SIGNOR; PMID 34199813]
- UBA52+UBE2L6 complex activates RNF135 [SIGNOR; PMID 34199813]
- UBA52+UBE2M complex activates RNF135 [SIGNOR; PMID 34199813]
- UBA52+UBE2N complex activates RNF135 [SIGNOR; PMID 34199813]
- UBA52+UBE2NL complex activates RNF135 [SIGNOR; PMID 34199813]
- UBA52+UBE2Q1 complex activates RNF135 [SIGNOR; PMID 34199813]
- UBA52+UBE2Q2 complex activates RNF135 [SIGNOR; PMID 34199813]
- UBA52+UBE2R2 complex activates RNF135 [SIGNOR; PMID 34199813]
- UBA52+UBE2S complex activates RNF135 [SIGNOR; PMID 34199813]
- UBA52+UBE2T complex activates RNF135 [SIGNOR; PMID 34199813]
- UBA52+UBE2U complex activates RNF135 [SIGNOR; PMID 34199813]
- UBA52+UBE2V1 complex activates RNF135 [SIGNOR; PMID 34199813]
- UBA52+UBE2V2 complex activates RNF135 [SIGNOR; PMID 34199813]
- UBA52+UBE2W complex activates RNF135 [SIGNOR; PMID 34199813]
- UBA52+UBE2Z complex activates RNF135 [SIGNOR; PMID 34199813]
- UBB+UBE2A complex activates RNF135 [SIGNOR; PMID 34199813]
- UBB+UBE2B complex activates RNF135 [SIGNOR; PMID 34199813]
- UBB+UBE2C complex activates RNF135 [SIGNOR; PMID 34199813]
- UBB+UBE2D1 complex activates RNF135 [SIGNOR; PMID 34199813]
- UBB+UBE2D2 complex activates RNF135 [SIGNOR; PMID 34199813]
- UBB+UBE2D3 complex activates RNF135 [SIGNOR; PMID 34199813]
- UBB+UBE2D4 complex activates RNF135 [SIGNOR; PMID 34199813]
- UBB+UBE2E1 complex activates RNF135 [SIGNOR; PMID 34199813]
- UBB+UBE2E2 complex activates RNF135 [SIGNOR; PMID 34199813]
- UBB+UBE2E3 complex activates RNF135 [SIGNOR; PMID 34199813]
- UBB+UBE2G1 complex activates RNF135 [SIGNOR; PMID 34199813]
- UBB+UBE2G2 complex activates RNF135 [SIGNOR; PMID 34199813]
- UBB+UBE2H complex activates RNF135 [SIGNOR; PMID 34199813]
- UBB+UBE2I complex activates RNF135 [SIGNOR; PMID 34199813]
- UBB+UBE2J1 complex activates RNF135 [SIGNOR; PMID 34199813]
- UBB+UBE2J2 complex activates RNF135 [SIGNOR; PMID 34199813]
- UBB+UBE2K complex activates RNF135 [SIGNOR; PMID 34199813]
- UBB+UBE2L3 complex activates RNF135 [SIGNOR; PMID 34199813]
- UBB+UBE2L5 complex activates RNF135 [SIGNOR; PMID 34199813]
- UBB+UBE2L6 complex activates RNF135 [SIGNOR; PMID 34199813]
- UBB+UBE2M complex activates RNF135 [SIGNOR; PMID 34199813]
- UBB+UBE2N complex activates RNF135 [SIGNOR; PMID 34199813]
- UBB+UBE2NL complex activates RNF135 [SIGNOR; PMID 34199813]
- UBB+UBE2Q1 complex activates RNF135 [SIGNOR; PMID 34199813]
- UBB+UBE2Q2 complex activates RNF135 [SIGNOR; PMID 34199813]
- UBB+UBE2R2 complex activates RNF135 [SIGNOR; PMID 34199813]
- UBB+UBE2S complex activates RNF135 [SIGNOR; PMID 34199813]
- UBB+UBE2T complex activates RNF135 [SIGNOR; PMID 34199813]
- UBB+UBE2U complex activates RNF135 [SIGNOR; PMID 34199813]
- UBB+UBE2V1 complex activates RNF135 [SIGNOR; PMID 34199813]
- UBB+UBE2V2 complex activates RNF135 [SIGNOR; PMID 34199813]
- UBB+UBE2W complex activates RNF135 [SIGNOR; PMID 34199813]
- UBB+UBE2Z complex activates RNF135 [SIGNOR; PMID 34199813]
- UBC+UBE2A complex activates RNF135 [SIGNOR; PMID 34199813]
- UBC+UBE2B complex activates RNF135 [SIGNOR; PMID 34199813]
- UBC+UBE2C complex activates RNF135 [SIGNOR; PMID 34199813]
- UBC+UBE2D1 complex activates RNF135 [SIGNOR; PMID 34199813]
- UBC+UBE2D2 complex activates RNF135 [SIGNOR; PMID 34199813]
- UBC+UBE2D3 complex activates RNF135 [SIGNOR; PMID 34199813]
- UBC+UBE2D4 complex activates RNF135 [SIGNOR; PMID 34199813]
- UBC+UBE2E1 complex activates RNF135 [SIGNOR; PMID 34199813]
- UBC+UBE2E2 complex activates RNF135 [SIGNOR; PMID 34199813]
- UBC+UBE2E3 complex activates RNF135 [SIGNOR; PMID 34199813]
- UBC+UBE2G1 complex activates RNF135 [SIGNOR; PMID 34199813]
- UBC+UBE2G2 complex activates RNF135 [SIGNOR; PMID 34199813]
- UBC+UBE2H complex activates RNF135 [SIGNOR; PMID 34199813]
- UBC+UBE2I complex activates RNF135 [SIGNOR; PMID 34199813]
- UBC+UBE2J1 complex activates RNF135 [SIGNOR; PMID 34199813]
- UBC+UBE2J2 complex activates RNF135 [SIGNOR; PMID 34199813]
- UBC+UBE2K complex activates RNF135 [SIGNOR; PMID 34199813]
- UBC+UBE2L3 complex activates RNF135 [SIGNOR; PMID 34199813]
- UBC+UBE2L5 complex activates RNF135 [SIGNOR; PMID 34199813]
- UBC+UBE2L6 complex activates RNF135 [SIGNOR; PMID 34199813]
- UBC+UBE2M complex activates RNF135 [SIGNOR; PMID 34199813]
- UBC+UBE2N complex activates RNF135 [SIGNOR; PMID 34199813]
- UBC+UBE2NL complex activates RNF135 [SIGNOR; PMID 34199813]
- UBC+UBE2Q1 complex activates RNF135 [SIGNOR; PMID 34199813]
- UBC+UBE2Q2 complex activates RNF135 [SIGNOR; PMID 34199813]
- UBC+UBE2R2 complex activates RNF135 [SIGNOR; PMID 34199813]
- UBC+UBE2S complex activates RNF135 [SIGNOR; PMID 34199813]
- UBC+UBE2T complex activates RNF135 [SIGNOR; PMID 34199813]
- UBC+UBE2U complex activates RNF135 [SIGNOR; PMID 34199813]
- UBC+UBE2V1 complex activates RNF135 [SIGNOR; PMID 34199813]
- UBC+UBE2V2 complex activates RNF135 [SIGNOR; PMID 34199813]
- UBC+UBE2W complex activates RNF135 [SIGNOR; PMID 34199813]
- UBC+UBE2Z complex activates RNF135 [SIGNOR; PMID 34199813]
- AR (Androgen receptor) regulates transcription of RNF135 [HTRIdb; PMID 20610535]
- Binding partners, no direction known: CTNNAL1 [HINT, HuRI, IntAct; PMID 33961781, 25416956, 32296183]; HSF2BP [HINT, HuRI, IntAct; PMID 33961781, 32296183]; RNF135 [HINT, HuRI, IntAct; PMID 31006531, 37951994, 25416956, 32296183]

Intercellular roles and location: intracellular